References for The Voltage-gated Ion Channel (VIC) Superfamily (TC 1.A.1) (part 1 of 2)
============================================================

Agarkova, I., D. Dunigan, J. Gurnon, T. Greiner, J. Barres, G. Thiel, and J.L. Van Etten. (2008). Chlorovirus-mediated membrane depolarization of Chlorella alters secondary active transport of solutes. J. Virol. 82: 12181-12190.
Akopian, A.N., L. Sivilotti, and J.N. Wood. (1996). A tetrodotoxin-resistant voltage-gated sodium channel expressed by sensory neurons. Nature 379: 257-262.
Alexander, S.P.H. and J.A. Peters. (1997). Receptor and ion channel nomenclature supplement. Trends Pharmacol. Sci., Elsevier, pp. 76-84.
An, F.A., M.R. Bowlby, M. Betty, J. Cao, H. Ling, G. Mendoza, J.W. Hinson, K.I. Mattsson, B.W. Strassle, J.S. Trimmer, and K.J. Rhodes. (2000). Modulation of A-type potassium channels by a family of calcium sensors. Nature 403: 553.
Anderson, P.A.V. and R.M. Greenberg. (2001). Phylogeny of ion channels: clues to structure and function. Comp. Biochem. Physiol. B 129: 17-18.
Aqvist, J. and V. Luzhkov. (2000). Ion permeation mechanism of the potassium channel. Nature 404: 881-884.
Ashmole, I., D.V. Vavoulis, P.J. Stansfeld, P.R. Mehta, J.F. Feng, M.J. Sutcliffe, and P.R. Stanfield. (2009). The response of the tandem pore potassium channel TASK-3 (K(2P)9.1) to voltage: gating at the cytoplasmic mouth. J. Physiol. 587: 4769-4783.
Balagué, C., B. Lin, C. Alcon, G. Flottes, S. Malmström, C. Köhler, G. Neuhaus, G. Pelletier, F. Gaymard, and D. Roby. (2003). HLM1, an essential signaling component in the hypersensitive response, is a member of the cyclic nucleotide-gated channel ion channel family. Plant Cell 15: 365-379.
Balss, J., P. Papatheodorou, M. Mehmel, D. Baumeister, B. Hertel, N. Delaroque, F.C. Chatelain, D.L. Minor, Jr, J.L. Van Etten, J. Rassow, A. Moroni, and G. Thiel. (2008). Transmembrane domain length of viral K+ channels is a signal for mitochondria targeting. Proc. Natl. Acad. Sci. USA 105: 12313-12318.
Bang, H., Y. Kim, and D. Kim. (2000). TREK-2, a new member of the mechanosensitive tandem-pore K+ channel family. J. Biol. Chem. 275: 17412-17419.
Becker, C., D. Geiger, B. Dunkel, A. Roller, A. Bertl, A. Latz, A. Carpaneto, P. Dietrich, M.R.G. Roelfsema, C. Voelker, D. Schmidt, B. Mueller-Roeber, K. Czempinski, and R. Hedrich. (2004). AtTPK4, an Arabidopsis tandem-pore K+ channel, poised to control the pollen membrane voltage in a pH- and Ca2+-dependent manner. Proc. Natl. Acad. Sci. USA 101: 15621-15626.
Bennett, V., and J. Healy. (2008). Being there: cellular targeting of voltage-gated sodium channels in the heart. J. Cell. Biol. 180: 13-15.
Berkefeld, H., C.A. Sailer, W. Bildl, V. Rohde, J.O. Thumfart, S. Eble, N. Klugbauer, E. Reisinger, J. Bischofberger, D. Oliver, H.G. Knaus, U. Schulte, and B. Fakler. (2006). BKCa-Cav channel complexes mediate rapid and localized Ca2+-activated K+ signaling. Science 314: 615-620.
Bertl, A., J. Ramos, J. Ludwig, H. Lichtenberg-Fraté, J. Reid, H. Bihler, F. Calero, P. Martinez, and P.O. Ljungdahl. (2003). Characterization of potassium transport in wild-type and isogenic yeast strains carrying all combinations of trk1, trk2 and tok1 null mutations. Mol. Microbiol. 47: 767-780.
Bezanilla, F. (2000). The voltage sensor in voltage-dependent ion channels. Physiol. Rev. 80: 555-592.
Bianchi L., S.M. Kwok, M. Driscoll, F. Sesti. (2003). A potassium channel-MiRP complex controls neurosensory function in Caenorhabditis elegans. J Biol. Chem. 278:12415-12424.
Biel M., S. Michalakis. (2007). Function and dysfunction of CNG channels: insights from channelopathies and mouse models. Mol Neurobiol. 35: 266-277.
Biel, M., C. Wahl-Schott, S. Michalakis, and X. Zong. (2009). Hyperpolarization-activated cation channels: from genes to function. Physiol. Rev. 89: 847-885.
Biswas, S., I. Deschênes, D. Disilvestre, Y. Tian, V.L. Halperin, and G.F. Tomaselli. (2008). Calmodulin regulation of Nav1.4 current: role of binding to the carboxyl terminus. J. Gen. Physiol. 131: 197-209.
Brontein-Sitton, N. (2006). The ether-a-go-go Related Gene (erg) Voltage-Gated K+ Channels: A Common Structure with Uncommon Characteristics. Modulator. 21: 13-15.
Bruening-Wright, A., W.S. Lee, J.P. Adelman, and J. Maylie. (2007). Evidence for a Deep Pore Activation Gate in Small Conductance Ca2+-activated K+ Channels. J. Gen. Physiol. 130(6):601-610.
Castellano, A., M.D. Chiara, B. Mellström, A. Molina, F. Monje, J.R. Naranjo, and J. López-Barneo. (1997). Identification and functional characterization of a K+ channel α-subunit with regulatory properties specific to brain. J. Neurosci. 17: 4652-4661.
Cha, A., G.E. Snyder, P.R. Selvin, and F. Bezanilla. (1999). Atomic scale movement of the voltage sensing region in a potassium channel measured via spectroscopy. Nature 402: 809-813.
Chanda, B., and F. Bezanilla (2008). A common pathway for charge transport through voltage-sensing domains. Neuron 57: 345-51.
Charpentier, M., R. Bredemeier, G. Wanner, N. Takeda, E. Schleiff, and M. Parniske. (2008). Lotus japonicus CASTOR and POLLUX are ion channels essential for perinuclear calcium spiking in legume root endosymbiosis. Plant Cell 20: 3467-3479.
Chemin, J., A. Patel, F. Duprat, M. Zanzouri, M. Lazdunski, and E. Honoré. (2005). Lysophosphatidic acid-operated K+ channels. J. Biol. Chem. 280: 4415-4421.
Chemin, J., C. Girard, F. Duprat, F. Lesage, G. Romey, and M. Lazdunski. (2003). Mechanisms underlying excitatory effects of group 1 metabotropic glutamate receptors via inhibition of 2P domain K+ channels. EMBO J. 22: 5403-5411.
Chen, H., J. Kronengold, Y. Yan, V.R. Gazula, M.R. Brown, L. Ma, G. Ferreira, Y. Yang, A. Bhattacharjee, F.J. Sigworth, L. Salkoff, and L.K. Kaczmarek. (2009). The N-terminal domain of Slack determines the formation and trafficking of Slick/Slack heteromeric sodium-activated potassium channels. J. Neurosci. 29: 5654-5665.
Cherki, R., L. Luques, Y. Anis, and A. Meir. (2006). Ion Channels in Endocrine Pancreatic Cell and their Role in Diabetes. Modulator. 21: 16-21.
Clapham, D.E. (1999). Unlocking family secrets: K+ channel transmembrane domains. Cell 97: 547-550.
Clayton, G.M., S. Altieri, L. Heginbotham, V.M. Unger, and J.H. Morais-Cabral. (2008). Structure of the transmembrane regions of a bacterial cyclic nucleotide-regulated channel. Proc. Natl. Acad. Sci. USA 105: 1511-1515.
Cohen, A., Y. Ben-Abu, S. Hen, and N. Zilberberg. (2008). A novel mechanism for human K2P2.1 channel gating. Facilitation of C-type gating by protonation of extracellular histidine residues. J. Biol. Chem. 283: 19448-19455.
Cox, J.J., F. Reimann, A.K. Nicholas, G. Thornton, E. Roberts, K. Springell, G. Karbani, H. Jafri, J. Mannan, Y. Raashid, L. Al-Gazali, H. Hamamy, E.M. Valente, S. Gorman, R. Williams, D.P. McHale, J.N. Wood, F.M. Gribble, and C.G. Woods. (2006). An SCN9A channelopathy causes congenital inability to experience pain. Nature 444: 894-898.
Cregg, R., A. Momin, F. Rugiero, J.N. Wood, and J. Zhao. (2010). Pain channelopathies. J. Physiol. 588: 1897-1904.
Cribbs L.L., B.L. Martin, E.A. Schroder, B.B. Keller, B.P. Delisle, J. Satin. (2001). Identification of the t-type calcium channel (Cav3.1d) in developing mouse heart. Circ. Res. 88: 403-407.
Cuello, L.G., D.M. Cortes, and E. Perozo. (2004). Molecular architecture of the KvAP voltage-dependent K+ channel in a lipid bilayer. Science 306: 491-495.
Czempinski K., S. Zimmermann, T. Ehrhardt, B. Muller-Rober. (1997). New structure and function in plant K+ channels: KCO1, an outward rectifier with a steep Ca2+ dependency. EMBO J. 16:2565-75.
Czirják, G., D. Vuity, and P. Enyedi. (2008). Phosphorylation-dependent binding of 14-3-3 proteins controls TRESK regulation. J. Biol. Chem. 283: 15672-15680.
Czirjak, G., Z.E. Toth, and P. Enyedi. (2004). The two-pore domain K+ channel, TRESK, is activated by the cytoplasmic calcium signal through calcineurin. J. Biol. Chem. 279: 18550-18558.
Davies, A.G., J.T. Pierce-Shimomura, H. Kim, M.K. VanHoven, T.R. Thiele, A. Bonci, C.I. Bargmann, and S.L. McIntire. (2003). A central role of the BK potassium channel in behavioral responses to ethanol in C. elegans. Cell 115: 655-666.
Davies, L.A., C. Hu, N.A. Guagliardo, N. Sen, X. Chen, E.M. Talley, R.M. Carey, D.A. Bayliss, and P.Q. Barrett (2008). TASK channel deletion in mice causes primary hyperaldosteronism. Proc. Natl. Acad. Sci. U.S.A. 105: 2203-2208.
Decher N., M. Maier, W. Dittrich, J. Gassenhuber, A. Bruggemann, A.E. Busch, K. Steinmeyer. (2001) Characterization of TASK-4, a novel member of the pH-sensitive, two-pore domain potassium channel family. FEBS Lett. 492:84-9.
Dib-Hajj, S.D., T.R. Cummins, J.A. Black, and S.G. Waxman. (2007). From genes to pain: Na v 1.7 and human pain disorders. Trends Neurosci. 30(11):555-63.
Dobler, T., A. Springauf, S. Tovornik, M. Weber, A. Schmitt, R. Sedlmeier, E. Wischmeyer, and F. Döring. (2007). TRESK two-pore-domain K+ channels constitute a significant component of background potassium currents in murine dorsal root ganglion neurones. J. Physiol. 585: 867-879.
Douglas, R.M., J.C. Lai, S. Bian, L. Cummins, E. Moczydlowski, and G.G. Haddad. (2006). The calcium-sensitive large-conductance potassium channel (BK/MAXI K) is present in the inner mitochondrial membrane of rat brain. Neuroscience 139: 1249-61.
Downey, P., I. Szabó, N. Ivashikina, A. Negro, F. Guzzo, P. Ache, R. Hedrich, M. Terzi, and F. Lo Schiavo. (2000). KDC1, a novel carrot root hair K+channel: cloning, characterization, and expression in mammalian cells. J. Biol. Chem. 275: 394420-39426.
Doyle, D.A, J.M. Cabral, R.A. Pfuetzner, A. Kuo, J.M. Gulbis, S.L. Cohen, B.T. Chait, and R. MacKinnon. (1998). The structure of the potassium channel: molecular basis of K+ conduction and selectivity. Science 280: 69-77.
Drenth, J.P., and S.G. Waxman. (2007). Mutations in sodium-channel gene SCN9A cause a spectrum of human genetic pain disorders. J. Clin. Invest. 117: 3603-3609.
Duby, G., E. Hosy, C. Fizames, C. Alcon, A. Costa, H. Sentenac, and J.B. Thibaud. (2008). AtKC1, a conditionally targeted Shaker-type subunit, regulates the activity of plant K+ channels. Plant J. 53(1):115-123.
Durell, S.R., Y. Hao, T. Nakamura, E.P. Bakker, and H.R. Guy. (1999). Evolutionary relationship between K+ channels and symporters. Biophys. J. 77: 775-788.
Edwards A., A.B. Heckmann, F. Yousafzai, G. Duc, J.A. Downie. (2007). Structural implications of mutations in the pea SYM8 symbiosis gene, the DMI1 ortholog, encoding a predicted ion channel. Mol Plant Microbe Interact. 20: 1183-1191.
Ellekvist, P., J. Maciel, G. Mlambo, C.H. Ricke, H. Colding, D.A. Klaerke, and N. Kumar. (2008). Critical role of a K+ channel in Plasmodium berghei transmission revealed by targeted gene disruption. Proc. Natl. Acad. Sci. USA 105: 6398-6402.
Elter, A., A. Hartel, C. Sieben, B. Hertel, E. Fischer-Schliebs, U. Lüttge, A. Moroni, and G. Thiel. (2007). A plant homolog of animal chloride intracellular channels (CLICs) generates an ion conductance in heterologous systems. J. Biol. Chem. 282: 8786-8792.
Enyedi, P. and G. Czirják. (2010). Molecular background of leak K+ currents: two-pore domain potassium channels. Physiol. Rev. 90: 559-605.
Fawcett, G.L., C.M. Santi, A. Butler, T. Harris, M. Covarrubias, and L. Salkoff. (2006). Mutant analysis of the Shal (Kv4) voltage-gated fast transient K+ channel in Caenorhabditis elegans. J. Biol. Chem. 281: 30725-30735.
Fedida, D. and J.C. Hesketh. (2001). Gating of voltage-dependent potassium channels. Prog. Biophys. Mol. Biol. 75: 165-199.
Feinshreiber, L., D. Chikvashvili, I. Michaelevski, and I. Lotan. (2009). Syntaxin modulates Kv1.1 through dual action on channel surface expression and conductance. Biochemistry 48: 4109-4114.
Feng, Z.-P., J. Hamid, C. Doering, S.E. Jarvis, G.M. Bosey, E. Bourinet, T.P. Snutch, and G.W. Zamponi. (2001). Amino acid residues outside of the pore region contribute to N-type calcium channel permeation. J. Biol. Chem. 276: 5726-5730.
Fink M., F. Lesage, F. Duprat, C. Heurteaux, R. Reyes, M. Fosset, M. Lazdunski. (1998). A neuronal two P domain K+ channel stimulated by arachidonic acid and polyunsaturated fatty acids. EMBO J. 17:3297-308.
Fischer, T.Z. and S.G. Waxman. (2010). Familial pain syndromes from mutations of the NaV1.7 sodium channel. Ann. N.Y. Acad. Sci. 1184: 196-207.
Fischer, W.B. and M.S. Sansom. (2002). Viral ion channels: structure and function. Biochim. Biophys. Acta 1561: 27-45.
Fujinami, S., T. Sato, J.S. Trimmer, B.W. Spiller, D.E. Clapham, T.A. Krulwich, I. Kawagishi, and M. Ito. (2007). The voltage-gated Na+ channel NavBP co-localizes with methyl-accepting chemotaxis protein at cell poles of alkaliphilic Bacillus pseudofirmus OF4. Microbiology. 153: 4027-4038.
Galindo, B.E., J.L. de la Vega-Beltrán, P. Labarca, V.D. Vacquier, and A. Darszon. (2007). Sp-tetraKCNG: A novel cyclic nucleotide gated K+ channel. Biochem. Biophys. Res. Commun. 354: 668-675.
Garciadeblas, B., J. Barrero-Gil, B. Benito, and A. Rodríguez-Navarro. (2007). Potassium transport systems in the moss Physcomitrella patens: pphak1 plants reveal the complexity of potassium uptake. Plant J. 52: 1080-1093.
Gaymard, F., G. Pilot, B. Lacombe, D. Bouchez, D. Bruneau, J. Boucherez, N. Michaux-Ferriere, J.B. Thibaud, and H. Sentenac. (1998). Identification and disruption of a plant shaker-like outward channel involved in K+ release into the xylem sap. Cell 94: 647-655.
Gazzarrini, S., J.L. Van Etten, D. DiFrancesco, G. Thiel, and A. Moroni. (2002). Voltage-dependence of virus-encoded miniature K+ channel Kcv. J. Membrane Biol. 187: 15-25.
Gazzarrini, S., M. Kang, A. Abenavoli, G. Romani, C. Olivari, D. Gaslini, G. Ferrara, J.L. van Etten, M. Kreim, S.M. Kast, G. Thiel, and A. Moroni. (2009). Chlorella virus ATCV-1 encodes a functional potassium channel of 82 amino acids. Biochem. J. 420: 295-303.
Geiger, D., D. Becker, D. Vosloh, F. Gambale, K. Palme, M. Rehers, U. Anschuetz, I. Dreyer, J. Kudla, and R. Hedrich. (2009). Heteromeric AtKC1/AKT1 channels in Arabidopsis roots facilitate growth under K+ limiting conditions. J. Biol. Chem. [Epub: Ahead of Print]
Glaaser, I.W., J.R. Bankston, H. Liu, M. Tateyama, and R.S. Kass. (2006). A carboxyl-terminal hydrophobic interface is critical to sodium channel function. Relevance to inherited disorders. J. Biol. Chem. 281: 24015-24023.
Glauner, K.S., L.M. Mannuzzu, C.S. Gandhi, and E.Y. Isacoff. (1999). Spectroscopic mapping of voltage sensor movement in the Shaker potassium channel. Nature 402: 813-817.
Gobert, A., G. Park, A. Amtmann, D. Sanders, and F.J. Maathuis. (2006). Arabidopsis thaliana cyclic nucleotide gated channel 3 forms a non-selective ion transporter involved in germination and cation transport. J Exp Bot 57: 791-800.
Gohar, O. (2006). Ion Channel Modulation by G-protein Coupled Receptors. Modulators. 21:2-9.
Gomez-Ospina, N., F. Tsuruta, O. Barreto-Chang, L. Hu, and R. Dolmetsch. (2006). The C terminus of the L-type voltage-gated calcium channel CaV1.2 encodes a transcription factor. Cell 127: 591-606.
Gong, Q., M.A. Jones, and Z. Zhou. (2006). Mechanisms of pharmacological rescue of trafficking-defective hERG mutant channels in human long QT syndrome. J. Biol. Chem. 281: 4069-4074.
Goodchild, S.J., C. Lamy, V. Seutin, and N.V. Marrion. (2009). Inhibition of K(Ca)2.2 and K(Ca)2.3 channel currents by protonation of outer pore histidine residues. J Gen Physiol 134: 295-308.
Grabe, M., H.C. Lai, M. Jain, Y. Nung Jan, and L. Yeh Jan. (2007). Structure prediction for the down state of a potassium channel voltage sensor. Nature 445: 550-553.
Grabner, M., R.T. Dirksen, N. Suda, and K.G. Beam. (1999). The II-III loop of the skeletal muscle dihydropyridine receptor is responsible for the bi-directional coupling with the ryanodine receptor. J. Biol. Chem. 274: 21913-21919.
Grahammer, F., R. Warth, J. Barhanin, M. Bleich, and M.J. Hug. (2001). The small conductance K+ channel, KCNQ1. Expression, function, and subunit composition in murine trachea. J. Biol. Chem. 276: 42268-42275.
Gulbis, J.M., M. Zhou, S. Mann, and R. MacKinnon. (2000). Structure ofthe cytoplasmic β subunit-T1 assembly of voltage-dependent K+ channels. Science 289: 123-127.
Gulbis, J.M., S. Mann, and R. MacKinnon. (1999). Structure of a voltage-dependent K+ channel beta subunit. Cell 97: 943-952.
Haitin, Y. and B. Attali. (2008). The C-terminus of Kv7 channels: a multifunctional module. J. Physiol. 586: 1803-1810.
Hamamoto, S., J. Marui, K. Matsuoka, K. Higashi, K. Igarashi, T. Nakagawa, T. Kuroda, Y. Mori, Y. Murata, Y. Nakanishi, M. Maeshima, I. Yabe, and N. Uozumi. (2008). Characterization of a tobacco TPK-type K+ channel as a novel tonoplast K+ channel using yeast tonoplasts. J. Biol. Chem. 283: 1911-1920.
Hamilton, K.L., Syme, C.A., and Devor, D.C. (2003). Molecular localization of the inhibitory arachidonic acid binding site to the pore of hIK1. J. Biol. Chem. 278: 16690-16697.
Han, W., S. Nattel, T. Noguchi, and A. Shrier. (2006). C-terminal domain of Kv4.2 and associated KChIP2 interactions regulate functional expression and gating of Kv4.2. J. Biol. Chem. 281: 27134-27144.
Hanlon, M.R. and B.A. Wallace. (2002). Structure and function of voltage-dependent ion channel regulatory β subunits. Biochemistry 41: 2886-2894.
Hashimoto, K., M. Saito, H. Matsuoka, K. Iida, and H. Iida. (2004). Functional analysis of a rice putative voltage-dependent Ca2+ channel, OsTPC1, expressed in yeast cells lacking its homologous gene CCH1. Plant Cell Physiol. 45: 496-500.
Hemara-Wahanui A., S. Berjukow, C.I. Hope, P.K. Dearden, S.B. Wu, J. Wilson-Wheeler, D.M. Sharp, P. Lundon-Treweek, G.M. Clover, J.C. Hoda, J. Striessnig, R. Marksteiner, S. Hering, M.A. Maw. (2005). A CACNA1F mutation identified in an X-linked retinal disorder shifts the voltage dependence of Cav1.4 channel activation. Proc. Natl. Acad. Sci. U.S.A. 102: 7553-7558.
Hille, B. (1992). Chapter 9: Structure of channel proteins; Chapter 20: Evolution and diversity. In: Ionic Channels of Excitable Membranes, 2nd Ed., Sinaur Assoc. Inc., Pubs., Sunderland, Massachusetts.
Holland, K.D., J.A. Kearney, T.A. Glauser, G. Buck, M. Keddache, J.R. Blankston, I.W. Glaaser, R.S. Kass, and M.H. Meisler. (2008). Mutation of sodium channel SCN3A in a patient with cryptogenic pediatric partial epilepsy. Neurosci Lett 433(1): 65-70.
Honsbein, A., S. Sokolovski, C. Grefen, P. Campanoni, R. Pratelli, M. Paneque, Z. Chen, I. Johansson, and M.R. Blatt. (2009). A Tripartite SNARE-K+ Channel Complex Mediates in Channel-Dependent K+ Nutrition in Arabidopsis. Plant Cell. [Epub: Ahead of Print]
Horn, R. (2000). Conversation between voltage sensors and gates of ion channels. Biochemistry 39: 15653-15658.
Hou, S., R. Xu, S.H. Heinemann, and T. Hoshi. (2008). The RCK1 high-affinity Ca2+ sensor confers carbon monoxide sensitivity to Slo1 BK channels. Proc. Natl. Acad. Sci. USA 105: 4039-4043.
Ito, M., H. Xu, A.A. Guffanti, Y. Wei, L. Zvi, D.E. Clapham, and T.A. Krulwich. (2004). The voltage-gated Na+ channel NavBP has a role in motility, chemotaxis, and pH homeostasis of the alkaliphilic Bacillus. Proc. Natl. Acad. Sci. USA 101: 10566-10571.
Iwamoto, M., H. Shimizu, F. Inoue, T. Konno, Y.C. Sasaki, and S. Oiki. (2006). Surface structure and its dynamic rearrangements of the KcsA potassium channel upon gating and tetrabutylammonium blocking. J. Biol. Chem. 281: 28379-28386.
Jan, L.Y. and Y.N. Jan. (1997). Cloned potassium channels from eukaryotes and prokaryotes. Annu. Rev. Neurosci. 20: 91-123.
Jensen H.S., K. Callo, T. Jespersen, B.S. Jensen, S.P. Olesen. (2005). The KCNQ5 potassium channel from mouse: a broadly expressed M-current like potassium channel modulated by zinc, pH, and volume changes. Brain Res. Mol. Brain Res. 139: 52-62.
Jiang, Y., A. Lee, J. Chen, M. Cadene, B.T. Chait, and R. MacKinnon. (2002). Crystal structure and mechanism of a calcium-gated potassium channel. Nature 417: 515-522.
Jiang, Y., A. Lee, J. Chen, V. Ruta, M. Cadene, B.T. Chait, and R. MacKinnon. (2003a). X-ray structure of a voltage-dependent K+ channel. Nature 423: 33-41.
Jiang, Y., V. Ruta, J. Chen, A. Lee, and R. MacKinnon. (2003b). The principle of gating charge movement in a voltage-dependent K+ channel. Nature 423: 42-48.
Jospin, M., S. Watanabe, D. Joshi, S. Young, K. Hamming, C. Thacker, T.P. Snutch, E.M. Jorgensen, and K. Schuske. (2007). UNC-80 and the NCA ion channels contribute to endocytosis defects in synaptojanin mutants. Curr. Biol. 17: 1595-1600.
Kang, C., C.G. Vanoye, R.C. Welch, W.D. Van Horn, and C.R. Sanders. (2010). Functional delivery of a membrane protein into oocyte membranes using bicelles. Biochemistry 49: 653-655.
Kaupp, U.B. and R. Seifert. (2001). Molecular diversity of pacemaker ion channels. Annu. Rev. Physiol. 63: 235-257.
Koishi, R., H. Xu, D. Ren, B. Navarro, B.W. Spiller, Q. Shi, and D.E. Clapham. (2004). A superfamily of voltage-gated sodium channels in bacteria. J. Biol. Chem. 279: 9532-9538.